Reaction: H+ + NADPH + 2 Oxidized ferredoxin I <-> NADP+ + 2 Reduced ferredoxin I (SABIO-RK)

Zea mays: ferredoxin---NADP+ reductase (EC 1.18.1.2), FDX1 (P27787), Q41736. Source: Differential interaction of maize root ferredoxin:NADP(+) oxidoreductase with photosynthetic and non-photosynthetic ferredoxin isoproteins (PMID 10889253).
  NADPH + H+ + Oxidized ferredoxin I => NADP+ + Reduced ferredoxin I; tissue root; recombinant; pH 7.5, 25 °C; concentration(Oxidized ferredoxin I) 4e-07 to 8e-05 M, concentration(unknown compound) 4e-08 M, kcat 380 ± 20 s^-1, kcat/Km(Oxidized ferredoxin I) 1.3e+07 ± 1e+06 M^-1 s^-1, Km(Oxidized ferredoxin I) 2.9e-05 ± 3e-06 M, concentration(NADPH) 5e-05 M
Zea mays: ferredoxin---NADP+ reductase (EC 1.18.1.2), FDX1 (P27787), L-FNRI (Q9SLP6). Source: Differential interaction of maize root ferredoxin:NADP(+) oxidoreductase with photosynthetic and non-photosynthetic ferredoxin isoproteins (PMID 10889253).
  NADPH + Oxidized ferredoxin I + H+ => Reduced ferredoxin I + NADP+; tissue leaf; recombinant; pH 7.5, 25 °C; kcat/Km(Oxidized ferredoxin I) 3.7e+07 ± 2e+06 M^-1 s^-1, kcat 120 ± 10 s^-1, Km(Oxidized ferredoxin I) 3.3e-06 ± 1e-07 M, concentration(Oxidized ferredoxin I) 4e-07 to 8e-05 M, concentration(NADPH) 5e-05 M, concentration(unknown compound) 4e-08 M